YhcF regulon
Listeria welshimeri serovar 6b str. SLCC5334, RegPrecise 3

Biological process: Multidrug efflux; Multidrug resistance
Regulator family: GntR/Others
Regulator locus tag: lwe1742
Regulog: YhcF - Listeriaceae
Regulator type: Transcription factor
Size: 3 genes in 1 operons
Method: comparative genomics reconstruction; positions are relative to the first gene's start codon

Regulated operons:
- yhcF-yhcG-yhcI. Site: AGTGTACTATTTACTTAATACACT at -50 (score 6.8). Genes: yhcF (lwe1742): Transcriptional regulator, GntR family; yhcG (lwe1741): ABC-type multidrug transport system, ATPase component; yhcI (lwe1740): ABC-type multidrug transport system, permease component.
